Pnpla1, patatin-like phospholipase domain containing 1 (Mus musculus)

Lipid-related gene in the LIPID MAPS Proteome Database (LMP006197). Gene ID 433091. UniProt Q3V1D5.

Synonyms: -
Map Location: 17 A3.3 17
Similarity: Contains patatin domain.
GO process: lipid metabolic process (IEA)
GO component: cytoplasm (IEA)
Domains: Acyl transferase/acyl hydrolase/lysophospholipase; Patatin/Phospholipase A2-related